Caption: (A) Ketone body production and utilisation decrease the brain’s reliance on glucose as an energy source. During low carbohydrate intake, hepatic β-oxidation of fatty acids generates excess acetyl coenzyme A, which is converted into ketones. Pharmacological targeting of the glycolytic pathway (glycolysis inhibitors) with 2-deoxy-D-glucose shows similar antiseizure and antiepileptogenic effects. Likewise, the glycolytic intermediate fructose 1, 6-bisphosphate suppresses glycolysis and diverts glucose metabolism towards alternative pathways. Anaplerotic substrates replenish TCA cycle intermediates, counteracting seizure-induced energy deficits, helping preserve the metabolic conditions that favour GABA synthesis under energy-challenged states. (B) Schematic representation of the mitochondrial electron transport chain depicting respiratory complexes I-IV and ATP synthase. Ketogenic diet therapies improve mitochondrial electron transport chain efficiency, increasing ATP production and lowering oxidative stress by decreasing mitochondrial electron leak and the generation of ROS (eg, superoxide). They further enhance redox balance through Nrf2-dependent glutathione synthesis. Nrf2 activation induces antioxidant response genes, including glutamate cysteine ligase, the rate-limiting enzyme in glutathione biosynthesis. Elevated glutathione inhibits mTOR signalling, a central regulator of energy metabolism, cellular proliferation, and inflammation, stabilising the blood–brain barrier, and contributing to antiepileptogenic effects. Dashed lines represent hypothesised effects, while solid arrows depict more established effects. Together, these mechanisms enhance inhibitory neurotransmission, support tricarboxylic acid cycle activity, promote mitochondrial ATP generation, decrease neuroinflammation, and minimise oxidative damage to lipids, nuclear and mitochondrial DNA, and proteins. CoQ=coenzyme Q. Cyt c=cytochrome c. ETC=electron transport chain. FAD=flavin adenine dinucleotide. GCL=glutamate cysteine ligase. GPX=glutathione peroxidase. GR=glutathione reductase. mTOR=mammalian target of rapamycin. NAD=nicotinamide adenine dinucleotide. ROS=reactive oxygen species. SOD=superoxide dismutase. TCA=tricarboxylic acid. Figure created with BioRender.com
Paper: From clinical practice to mechanistic insights in ketogenic diets for epilepsy. Anna G Figueroa, et al. Lancet Neurol. 2026 May;25(5). PMC13186085, F3
Pathway figure: Key mechanisms underlying the antiseizure effects of ketogenic diet therapies
